Organism: Desulfuromonas acetoxidans DSM 684
Source: RegPrecise 3
Regulator type: Transcription factor
Regulation mode: repressor
Size: 7 genes in 3 operons
Method: comparative genomics reconstruction; positions are relative to the first gene's start codon

Regulated operons:
- nrdD-nrdD fragment-nrdG. Sites: GAACAACATGTTGTAG at -122 (score 4.6); TCTCTACATCTAGTGT at -90 (score 4). Genes: nrdD (Dace_0338): Ribonucleotide reductase of class III (anaerobic), large subunit (EC 1.17.4.2); nrdD fragment (Dace_0337): Ribonucleotide reductase of class III (anaerobic), large subunit (EC 1.17.4.2); nrdG (Dace_0336): Ribonucleotide reductase of class III (anaerobic), activating protein (EC 1.97.1.4).
- nrdD-Dace_0675-nrdG. Site: CCACAATATGTTGTGA at -422 (score 5). Genes: nrdD (Dace_0674): Ribonucleotide reductase of class III (anaerobic), large subunit (EC 1.17.4.2); Dace_0675: hypothetical protein; nrdG (Dace_0676): Ribonucleotide reductase of class III (anaerobic), activating protein (EC 1.97.1.4).
- nrdJ. Sites: ACACGATATATTGTGT at -78 (score 5); ACACTCCATGTGGTAC at -47 (score 4.1). Genes: nrdJ (Dace_1005): Ribonucleotide reductase of class II (coenzyme B12-dependent) (EC 1.17.4.1).

Regulon: NrdR regulon
Biological process: Deoxyribonucleotide biosynthesis
Effector: Deoxyribonucleotides
Regulator family: NrdR
Regulator locus tag: Dace_2222
Regulog: NrdR - Desulfuromonadales
